Automatic matches of the figure's words to Homo sapiens gene names (unchecked): PACSIN2, RHOA, CDC42, PAK2, WDR1

Caption: Small GTPases are important regulators of the MK cytoskeletons, DMS biogenesis, and proplatelet formation. Activation of CDC42 is dependent on the GPIb-V-IX complex, filamin A, and the F-BAR proteins, CIP4 and PACSIN2 (grey boxes). CDC42 affects the activity state of ADF/COFILIN via PAK2/LIMK signaling for proper DMS formation (blue boxes). WD40 repeat protein 1 (WDR1) forms a complex with COFILIN. Downstream of RHOA, ROCK controls F-actin levels via ADF/COFILIN and bending via MLC and non-muscle myosin (NMM-IIA) (green boxes). Macrothrombocytopenia (macroTP), an abnormal DMS, and impaired PPF are common to mutant mice with defects in RHOA/ROCK or CDC42/PAK2 signaling pathways. However, mice deficient in CDC42 show additional defects such as ectopic platelet release into the bone marrow niche and increased clearance of platelets from the circulation. Similar defects are observed in mice deficient in WASP, ARP2/3, PROFILIN1, and ADAP (orange boxes), suggesting that these proteins are part of the same signaling pathway. Micro-thrombocytopenia (microTP), an altered tubulin cytoskeleton in platelets, abnormal DMS polarization, and defective proplatelet extension are additional defects characteristic for these mice. The small GTPase RAC1 can partially compensate for deficiency in CDC42 (not shown). Listed in red font are the main MK and platelet phenotypes in mice with defects in the respective signaling molecules.
Paper: New insights into cytoskeletal remodeling during platelet production. Dorsaf Ghalloussi, et al. J Thromb Haemost. ;17(9):1430-1439. PMC6760864, Figure 3
Pathway figure: New insights into cytoskeletal remodeling during platelet production
